Regulon: CysL regulon
Organism: Oceanobacillus iheyensis HTE831
Source: RegPrecise 3
Regulator type: Transcription factor
Regulation mode: repressor (activator)
Size: 11 genes in 2 operons
Method: comparative genomics reconstruction; positions are relative to the first gene's start codon
Biological process: Sulfite reduction
Effector: Sulfate; Sulfite; Thiosulfate
Regulator family: LysR
Regulator locus tag: OB3407
Regulog: CysL - Bacillales

Regulated operons:
- cysH-cysJ-cysI-ylnD-sirB-sirC-yjjA-sat-OB1660-cysC. Sites: ATTTATTTTATCAAT at -248 (score 4.5); ATGAATTATATTCAT at -79 (score 4.1). Genes: cysH (OB1652): Phosphoadenylyl-sulfate reductase [thioredoxin] (EC 1.8.4.8) / Adenylyl-sulfate reductase [thioredoxin] (EC 1.8.4.10); cysJ (OB1653): Sulfite reductase [NADPH] flavoprotein alpha-component (EC 1.8.1.2); cysI (OB1654): Sulfite reductase [NADPH] hemoprotein beta-component (EC 1.8.1.2); ylnD (OB1655): Uroporphyrinogen-III methyltransferase (EC 2.1.1.107); sirB (OB1656): Sirohydrochlorin ferrochelatase (EC 4.99.1.4); sirC (OB1657): Precorrin-2 dehydrogenase; yjjA (OB1658): Uroporphyrinogen-III synthase (EC 4.2.1.75); sat (OB1659): Sulfate adenylyltransferase, dissimilatory-type (EC 2.7.7.4); OB1660: Sodium/sulfate symporter; cysC (OB1661): Adenylylsulfate kinase (EC 2.7.1.25).
- cysL. Sites: ATAAATATATATAAT at -55 (score 4.4); ATTAAAAAAGTTAAT at -33 (score 4.7). Genes: cysL (OB3407): Transcriptional regulator for sulfite reductase, LysR family.
